Organism: Pseudomonas aeruginosa PAO1
Location: Cytoplasmic
General function: oxidation-reduction process, cellular aromatic compound metabolic process
Specific function: catalytic activity

Protein: probable ring-hydroxylating dioxygenase small subunit (PA2085)